RHEA:19073: IkappaB kinase

Enzyme classification: EC 2.7.11.10, IkappaB kinase
Equation: L-seryl-[I-kappa-B protein] + ATP = O-phospho-L-seryl-[I-kappa-B protein] + ADP + H(+)
Participants:
- L-seryl-[I-kappa-B protein]: GENERIC:13698; reactive part L-serine residue (CHEBI:29999)
- ATP [ATP(4−)]: CHEBI:30616; formula C10H12N5O13P3, charge -4; SMILES Nc1ncnc2c1ncn2[C@@H]1O[C@H](COP(=O)([O-])OP(=O)([O-])OP(=O)([O-])[O-])[C@@H](O)[C@H]1O
- O-phospho-L-seryl-[I-kappa-B protein]: GENERIC:13699; reactive part O-phospho-L-serine residue (CHEBI:83421)
- ADP [ADP(3−)]: CHEBI:456216; formula C10H12N5O10P2, charge -3; SMILES Nc1ncnc2c1ncn2[C@@H]1O[C@H](COP(=O)([O-])OP(=O)([O-])[O-])[C@@H](O)[C@H]1O
- H(+) [hydron]: CHEBI:15378; formula H, charge 1; SMILES [H+]
Reaction SMILES (left to right): *N[C@@H](CO)C(*)=O.NC1=NC=NC2=C1N=CN2[C@@H]1O[C@H](COP(=O)([O-])OP(=O)([O-])OP(=O)([O-])[O-])[C@@H](O)[C@H]1O>>*N[C@@H](COP(=O)([O-])[O-])C(*)=O.NC1=NC=NC2=C1N=CN2[C@@H]1O[C@H](COP(=O)([O-])OP(=O)([O-])[O-])[C@@H](O)[C@H]1O.[H+]
Status: approved, chemically balanced.
Gene Ontology function: GO:0008384 IkappaB kinase activity
Cross-references: MetaCyc 2.7.11.10-RXN
Specific form of: L-seryl-[protein] + ATP = O-phospho-L-seryl-[protein] + ADP + H(+) (RHEA:17989)

Enzymes curated in Swiss-Prot (14 proteins, 9 organisms):
- Homo sapiens (Human): IKBKB, Inhibitor of nuclear factor kappa-B kinase subunit beta (O14920; experimental; PMID:9346484); CHUK, Inhibitor of nuclear factor kappa-B kinase subunit alpha (O15111; experimental; PMID:9244310, PMID:9252186, PMID:9346484); IKBKE, Inhibitor of nuclear factor kappa-B kinase subunit epsilon (Q14164; experimental; PMID:10882136)
- Mus musculus (Mouse): Ikbkb, Inhibitor of nuclear factor kappa-B kinase subunit beta (O88351; by similarity); Chuk, Inhibitor of nuclear factor kappa-B kinase subunit alpha (Q60680; by similarity); Ikbke, Inhibitor of nuclear factor kappa-B kinase subunit epsilon (Q9R0T8; physiological direction left-to-right; experimental; PMID:10421793)
- Bos taurus (Bovine): IKBKB, Inhibitor of nuclear factor kappa-B kinase subunit beta (Q95KV0; by similarity); CHUK, Inhibitor of nuclear factor kappa-B kinase subunit alpha (Q95KV1; by similarity)
- Danio rerio (Zebrafish) (Brachydanio rerio): chuk, Inhibitor of nuclear factor kappa-B kinase subunit alpha (Q4G3H4; by similarity)
- Drosophila melanogaster (Fruit fly): IKKbeta, Inhibitor of nuclear factor kappa-B kinase subunit beta (Q9VEZ5)
- Gallus gallus (Chicken): CHUK, Inhibitor of nuclear factor kappa-B kinase subunit alpha (Q5ZJB4; by similarity)
- Rattus norvegicus (Rat): Ikbkb, Inhibitor of nuclear factor kappa-B kinase subunit beta (Q9QY78; by similarity)
- Xenopus laevis (African clawed frog): chuk, Inhibitor of nuclear factor kappa-B kinase subunit alpha (Q6GM53; by similarity)
- Xenopus tropicalis (Western clawed frog) (Silurana tropicalis): chuk, Inhibitor of nuclear factor kappa-B kinase subunit alpha (Q28DZ1; by similarity)

Literature: PMID:9244310, PMID:9346241, PMID:9346484, PMID:15653325
